BRD73954
Rattus norvegicus, Comparative Toxicogenomics Database, MeSH C582932

BRD73954 results in increased activity of protein:
- Cyp1a1 (PMID 39580082)
